# Itgae+Itgb7
Organism: Mus musculus

Ligands in cell-cell communication lists:
1. Cdh1 (Cadherin-1): listed by Baccin 2020, CellChatDB v2, LIANA mouse consensus; CDH1 signalling; cell-cell contact; membrane ligand; curators' verdict: correct; PMID 9425167, 12392763